Organism: Saccharomyces cerevisiae S288C

Components:
CKA1 (Casein kinase II subunit alpha, UniProt P15790), 2 copies
RRP7 (Ribosomal RNA-processing protein 7, UniProt P25368)
CKB2 (Casein kinase II subunit beta', UniProt P38930), 1 copy
IFH1 (Protein IFH1, UniProt P39520)
CKB1 (Casein kinase II subunit beta, UniProt P43639), 1 copy
UTP22 (U3 small nucleolar RNA-associated protein 22, UniProt P53254)

EC: 2.7.11.1
Rhea reactions: RHEA:46608, RHEA:17989
PDB structures: 4M5D
Evidence: biological system reconstruction evidence based on inference from background scientific knowledge used in manual assertion (ECO:0005547)
References: PMID 27818142, PMID 27863222, PMID 17452446

Complex: CURI complex variant 2
Complex Portal accession: CPX-775
Also called: CK2-Utp22-Rrp7-Ifh1 complex variant 2

Plays a role in coupling ribosomal protein gene transcription and ribosomal RNA synthesis and processing. Acts to sequester the ribosomal protein (RP)-specific transcription factor, IFH1, to reduce transcription of RP genes during periods of growth inhibition. Upon growth inhibition, the key regulator of cell growth, TORC1 is inactivated, which leads to rapid release of IFH1 from the RP gene promoter. RNA polymerase I activity inhibits the ability of UTP22, a component of both this complex and the SSU processome, to titrate IFH1 from RPG promoters. The CURI complex also activate transcription of RP genes since the CK2 component of the CURI complex can phosphorylate IFH1 at the sites essential for strong binding to FHL1 at the RP promoters.

Gene Ontology: protein serine/threonine kinase activity (GO:0004674); ATP binding (GO:0005524); GTP binding (GO:0005525); CURI complex (GO:0032545); transcription of nuclear large rRNA transcript from RNA polymerase I promoter (GO:0042790); regulation of ribosomal protein gene transcription from RNA polymerase II promoter (GO:0060962)